Pathway: L-lysine biosynthesis via DAP pathway
Organism: Salmonella typhimurium (strain LT2 / SGSC1412 / ATCC 700720)

Class: Amino-acid biosynthesis

Sub-pathway: (S)-tetrahydrodipicolinate from L-aspartate
Step 2 of 4: Aspartate-semialdehyde dehydrogenase, gene asd (STM3539), UniProt P0A1F8, EC 1.2.1.11
  L-aspartate 4-semialdehyde + phosphate + NADP(+) = 4-phospho-L-aspartate + NADPH + H(+) [RHEA:24284]
Step 3 of 4: 4-hydroxy-tetrahydrodipicolinate synthase, gene dapA (STM2489), UniProt Q8ZN71, EC 4.3.3.7
  L-aspartate 4-semialdehyde + pyruvate = (2S,4S)-4-hydroxy-2,3,4,5-tetrahydrodipicolinate + H2O + H(+) [RHEA:34171]
  Location: Cytoplasm
  Evidence for the pathway: by sequence model
Step 4 of 4: 4-hydroxy-tetrahydrodipicolinate reductase, gene dapB (STM0064), UniProt Q8ZRX8, EC 1.17.1.8
  (S)-2,3,4,5-tetrahydrodipicolinate + NAD(+) + H2O = (2S,4S)-4-hydroxy-2,3,4,5-tetrahydrodipicolinate + NADH + H(+) [RHEA:35323]
  (S)-2,3,4,5-tetrahydrodipicolinate + NADP(+) + H2O = (2S,4S)-4-hydroxy-2,3,4,5-tetrahydrodipicolinate + NADPH + H(+) [RHEA:35331]
  Location: Cytoplasm
  Function: Catalyzes the conversion of 4-hydroxy-tetrahydrodipicolinate (HTPA) to tetrahydrodipicolinate.
  Evidence for the pathway: by sequence model

Sub-pathway: LL-2,6-diaminopimelate from (S)-tetrahydrodipicolinate (succinylase route)
Step 1 of 3: 2,3,4,5-tetrahydropyridine-2,6-dicarboxylate N-succinyltransferase, gene dapD (STM0213), UniProt Q8ZRP4, EC 2.3.1.117
  (S)-2,3,4,5-tetrahydrodipicolinate + succinyl-CoA + H2O = (S)-2-succinylamino-6-oxoheptanedioate + CoA [RHEA:17325]
  Location: Cytoplasm
  Evidence for the pathway: by sequence model
Step 2 of 3: Acetylornithine/succinyldiaminopimelate aminotransferase, gene argD (STM3468), UniProt P40732, EC 2.6.1.11, 2.6.1.17
  N(2)-acetyl-L-ornithine + 2-oxoglutarate = N-acetyl-L-glutamate 5-semialdehyde + L-glutamate [RHEA:18049] PMID:17680699
  N-succinyl-(2S,6S)-2,6-diaminopimelate + 2-oxoglutarate = (S)-2-succinylamino-6-oxoheptanedioate + L-glutamate [RHEA:11960]
  Cofactors: pyridoxal 5'-phosphate
  Regulation: Inhibited by gabaculine (Gcn).
  Location: Cytoplasm
  Evidence for the pathway: by sequence model
Step 3 of 3: Succinyl-diaminopimelate desuccinylase, gene dapE (STM2483), UniProt Q8ZN75, EC 3.5.1.18
  N-succinyl-(2S,6S)-2,6-diaminopimelate + H2O = (2S,6S)-2,6-diaminopimelate + succinate [RHEA:22608]
  Cofactors: Zn(2+), Co(2+), Mn(2+)
  Regulation: Mn(2+)-activated peptidase is inhibited by Mn(2+) at concentration above 1 mM and by increasing concnentrations of Co(2+). There is a competitive inhibitor effect between the substrates. Hydrolysis of Asp-Leu by Mn(2+)-activated DapE is inhibited by SDAP, and hydrolysis of SDAP by Co(2+)-activated DapE is inhibited by Asp-Ser.

Sub-pathway: DL-2,6-diaminopimelate from LL-2,6-diaminopimelate
Step 1 of 1: Diaminopimelate epimerase, gene dapF (STM3947), UniProt P0A1F2, EC 5.1.1.7
  (2S,6S)-2,6-diaminopimelate = meso-2,6-diaminopimelate [RHEA:15393]
  Location: Cytoplasm
  Evidence for the pathway: by sequence model
